MNXR102142: Octadecanoate transport via proton symport

Reaction: PMF [side 1] + octadecanoate [side 1] = PMF [side 2] + octadecanoate [side 2]
Mass and charge balanced. Transport between compartments.

The same reaction in each source database:
- BiGG OCDCAt2 (Octadecanoate transport via proton symport): H+ [cytosol] + Octadecanoate (n-C18:0) [cytosol] = H+ [extracellular] + Octadecanoate (n-C18:0) [extracellular]
- BiGG OCDCAt2pp (Octadecanoate transport via proton symport): H+ [cytosol] + Octadecanoate (n-C18:0) [cytosol] = H+ [periplasm] + Octadecanoate (n-C18:0) [periplasm]
- ModelSEED rxn10161 (Octadecanoate transport via proton symport; OCDCAt2): H+ [outside] + ocdca [outside] = H+ [inside] + ocdca [inside]
- VMH OCDCAt2: h [extracellular] + octadecanoate (n-C18:0) [extracellular] => h [cytosol] + octadecanoate (n-C18:0) [cytosol]
- VMH OCDCAt2pp: h [periplasm] + octadecanoate (n-C18:0) [periplasm] => h [cytosol] + octadecanoate (n-C18:0) [cytosol]
